# PdxQ regulon

Organism: Arthrobacter aurescens TC1
Source: RegPrecise 3
Regulator type: Transcription factor
Size: 2 genes in 2 operons
Method: comparative genomics reconstruction; positions are relative to the first gene's start codon

Regulated operons:
Operon pdxQ
  Site: AGCGCTACTAT-(15)-ACGATAGCAGT at -19 (score 9.1)
  pdxQ (AAur_0279): Transcriptional regulator, GntR/MocR family
Operon PF00892
  Site: ACTGCTATCGT-(15)-ATAGTAGCGCT at -16 (score 9.1)
  PF00892 (AAur_0278): Permease of the drug/metabolite transporter (DMT) superfamily

Biological process: Pyridoxine/pyridoxal homeostasis; Metabolite transport
Effector: Pyridoxal-5-phosphate
Regulator family: GntR/MocR
Regulator locus tag: AAur_0279
Regulog: PdxQ - Micrococcineae
